# LHVS
Type: synthetic organic

Targets:
cathepsin B [CTSB] (inhibitor, inhibition; pIC50 5.9; human; PMID 17535802)
cathepsin L [CTSL] (inhibitor, inhibition, selective; pIC50 8.1; human; PMID 17535802)
cathepsin S [CTSS] (inhibitor, inhibition, selective; pIC50 9.0; human; PMID 17535802)